4-hydroxyphenylacetate degradation in Klebsiella variicola (strain 342) (Klebsiella pneumoniae)

Class: Aromatic compound metabolism

Sub-pathway: pyruvate and succinate semialdehyde from 4-hydroxyphenylacetate
Step 7 of 7: 4-hydroxy-2-oxo-heptane-1,7-dioate aldolase, gene hpcH (KPK_4837), UniProt B5Y2D2, EC 4.1.2.52
  4-hydroxy-2-oxoheptanedioate = succinate semialdehyde + pyruvate [RHEA:25788]
  Cofactors: a divalent metal cation
  Function: Catalyzes the reversible retro-aldol cleavage of 4-hydroxy-2-ketoheptane-1,7-dioate (HKHD) to pyruvate and succinic semialdehyde.
  Evidence for the pathway: by sequence model
